MNXR173542: R08053

Reaction: N(6)-(dimethylallyl)adenosine 5'-triphosphate (MNXM3671) + Reduced flavoprotein (MNXM728241) + O2 (MNXM735438) = 9-ribosyl-trans-zeatin 5'-triphosphate (MNXM5963) + Oxidized flavoprotein (MNXM729105) + H2O (WATER)
Not balanced or not checked.
Compounds:
- N(6)-(dimethylallyl)adenosine 5'-triphosphate (MNXM3671; chebi:73532), C15H20N5O13P3, charge -4, SMILES CC(C)=CCNC1=NC=NC2=C1N=CN2[C@@H]1O[C@H](COP(=O)([O-])OP(=O)([O-])OP(=O)([O-])[O-])[C@@H](O)[C@H]1O
- Reduced flavoprotein (MNXM728241; seedM:cpd12238)
- O2 (MNXM735438; chebi:15379), O2, charge 0, SMILES O=O
- 9-ribosyl-trans-zeatin 5'-triphosphate (MNXM5963; chebi:87953), C15H20N5O14P3, charge -4, SMILES C/C(=C\CNC1=NC=NC2=C1N=CN2[C@@H]1O[C@H](COP(=O)([O-])OP(=O)([O-])OP(=O)([O-])[O-])[C@@H](O)[C@H]1O)CO
- Oxidized flavoprotein (MNXM729105; seedM:cpd12264)
- H2O (WATER; mnx:WATER), H2O, charge 0, SMILES [H]O[H]

The same reaction in each source database:
- ModelSEED rxn15712 (R08053): O2 + Reduced flavoprotein + Isopentenyl-ATP = H2O + Oxidized flavoprotein + trans-Zeatin riboside triphosphate
